Increased, recruitment of inflammatory cells leads to Loss of alveolar capillary membrane integrity
Key event relationship 1704, AOP-Wiki
Upstream event: Increased, recruitment of inflammatory cells
Downstream event: Loss of alveolar capillary membrane integrity

Part of:
- Substance interaction with the pulmonary resident cell membrane components leading to pulmonary fibrosis (AOP 173)

Description:
Acute lung injury followed by normal repair of the alveolar capillary membrane (ACM) results in rapid resolution of the tissue injury and restoration of tissue integrity and function. The irreversible loss of ACM integrity occurs when 1) acute inflammation is not able to get rid of the toxic substance or invading pathogen (this happens following exposure to a toxic substance that is persistent or when the host is repeatedly exposed to the substance over a long period of time, 2) acute inflammation, originally incited to protect the host from external stimuli and to maintain normal homeostasis, by itself damages the host, resulting in tissue injury, and 3) the host fails to initiate a resolution response, which is essential to override the self-perpetuating inflammation response (Nathan, 2002). Loss of type-1 alveolar epithelial cells (AEC1s) and endothelial cells, the collapse of alveolar structures and fusion of basement membranes, and persistent proliferation of type II alveolar epithelial cells (AEC2s) on a damaged extracellular matrix, mark this phase (Barosova et al., 2020; Blum et al., 2014; Inoue et al., 2009; Janga et al., 2018; Marcus et al., 1997; Nemmar et al., 2016; Strieter and Mehrad, 2009). The lung tissues from patients diagnosed with idiopathic pulmonary fibrosis (IPF) show ultrastructural damage to the ACM with type-1 pneumocyte and endothelial cell injury (Strieter and Mehrad, 2009). In rodents treated with bleomycin, the damaged ACM resembles that seen in the fibrotic human lung (Grande et al., 1998).

Biological plausibility:
The biological plausibility of this KER is high. There is a mechanistic relationship between an increase in pro-inflammatory cells and mediators, and damage to the ACM (Bhalla et al., 2009; Ward, 2003; Zemans et al., 2009).
Exposure to high doses of insoluble nanomaterials can impair the macrophage-mediated clearance process, initiating chronicity of inflammation characterized by cytokine release, reactive oxygen species (ROS) synthesis and the tissue damage cascade (Palecanda and Kobzik, 2001) and subsequently leading to tissue injury. For example, exposure to crystalline silica generates oxidative stress, increased release of pro-inflammatory cytokines (e.g. Tumor necrosis factor alpha [TNF-α], Interleukin [IL]-1, IL-6), activation of transcription factors (e.g. Nuclear factor kappa B [NF-κB], Activator protein [AP-1]), and other cell signalling pathways including Mitogen-activated protein kinases (MAPKs) and Extracellular signal-regulated kinases [ERKs] (Fubini and Hubbard 2003; Hubbard et al., 2001; Hubbard et al., 2002). In silicosis, TNF-α is suggested to play a critical role in the observed pathogenicity (Castranova et al., 2004), which in turn, is dependent on activation of NF-κB and ROS synthesis (Cassel et al.,2008; Kawasaki et al., 2015; Shi et al.,1998). It has been proposed that IPF is a disorder of elevated oxidative stress, with the existence of an oxidant-antioxidant imbalance in distal alveolar air spaces (MacNee, 2001). Several studies have reported that antioxidant treatment attenuates the bleomycin-induced oxidative burden and subsequent pulmonary fibrosis (Punithavathi, et al., 2000; Serrano-Mollar et al., 2003; Wang et al., 2002).
Mice deficient in NLR family pyrin domain containing 3 (Nalp3) showed reduced inflammation, lower cytokine production and dampened fibrotic response following exposure to asbestos or silica (Dostert et al., 2008). Single-walled carbon nanotube exposure induces alveolar macrophage activation, enhanced oxidative stress, increased and persistent expression of pro-inflammatory mediators associated with chronic inflammation and severe granuloma formation in mice (Chou et al., 2008). Bleomycin treatment induces increased lung weight, epithelial cell death, inflammation, increased hydroxyproline content, collagen accumulation and fibrotic lesions in mice, all of which were elevated in mice deficient in Nuclear factor erythroid 2-related factor 2 (Nrf2) (Cho et al., 2004). Multi-walled carbon nanotube (MWCNT)-induced fibrotic response is the result of interplay between oxidative stress and inflammation, which determines the severity of the fibrotic pathology. Mice lacking Nrf2 that is associated with mounting antioxidant defense against oxidative stress, exhibit exuberant fibrotic responses to MWCNT (Dong and Ma, 2016).

Empirical evidence:
The empirical support for this KER is moderate. There is both temporal and dose-response evidence to suggest that an increased amount of pro-inflammatory immune cells potentiates ACM damage. However, few studies assessing these KEs include multiple concentrations and timepoints, and as such, these KEs are typically reported as occurring together (i.e. damage is detected along with an increase in cell abundance) (Umbright et al., 2017; Zeidler-Erdley et al., 2011; Additional references available in Table 1).
Dose-Response Evidence:
There are some studies that provide dose-response evidence of this KER. For example, in vitro and in vivo studies testing stressors at different doses/concentrations have demonstrated a dose-response relationship; at the higher dose/concentration of the stressor, the recruitment of pro-inflammatory cells increased leading to loss of ACM integrity.
Microvascular endothelial and the human lung adenocarcinoma cell lines in co-culture were exposed to 6-600 µg/ml silica nanoparticles (NPs). After 4 h of exposure and 20 h recovery, Soluble intercellular adhesion molecule-1 (sICAM-1), IL-6, and IL-8 increased in a concentration-dependent manner. These cytokines increased the recruitment and regulation of neutrophils. The study suggests that there is a crosstalk of both cell types in co-culture that leads to basolateral cytokine secretion. Moreover, transepithelial/transendothelial electrical resistance decreased in a concentration-dependent manner after 4 h exposure, and changes in the assembly of cell-cell junctions were observed (Kasper J et al. 2011).
Polyhexamethylene guanidine phosphate is used for the prevention of microorganism growth in humidifiers. To evaluate the inflammation response after the exposure to this chemical, three human lung cells (Calu-3, differentiated THP-1, and HMC-1 cells) were culture and exposed at the air-liquid interface at 2.2, 4.4, 8.8, and 17.6 mg/ml for 1, 6 and 24 h. An increase in chemoattractant cytokine IL-8 release was observed in a concentration- and time-dependent manner. This response preceded the ACM integrity loss, which occurred at 24 h at the highest concentration. These changes were followed by ROS generation, an increase in the levels of Matrix metalloproteinase (MMP)-2, Metalloproteinase inhibitor 1 (TIMP-1), MMP-9, TIMP-2 mRNA expression, and the release of TNF-α, IL-6 and Transforming growth factor beta 1 (TGF-β1). Moreover, inflammatory cell infiltration, fibrosis, and the release of cytokines was observed in lung sections in Sprague-Dawley rats following a 3 week exposure (Kim et al., 2016).
Arras et al. (2001) studied the effect of IL-9 on the development of lung fibrosis after crystalline silica particle (DQ12) exposure. Transgenic Tg5 mice expressing high levels of IL-9 and wild type (WT) FVB mice were exposed to DQ12 particles by intratracheal instillation at 1 or 5 mg, and mice were sacrificed 2, 4, and 6 months after instillation. Recruitment of pro-inflammatory cells and an increase in the level of Lactate dehydrogenase (LDH) and proteins were observed in bronchoalveolar lavage fluid (BALF) after 2 and 4 months at the highest exposure (5 mg). Hydroxyproline content in the lung increased over time with the highest levels seen 4 months after instillation. Moreover, IL-4 increased in a dose-dependent manner after 2 months of exposure. In contrast, Interferon gamma (IFN-γ) decreased after 2 months and 4 months after the highest exposure dose. In Tg5 mice, fibrosis was less severe than in WT mice. Moreover, intraperitoneal injection of IL-9 in C57BL/6 reduced the amplitude of silica-induced lung fibrosis associated with a recruitment of B lymphocytes in the lung parenchyma.
Morimoto et al. (2015) studied the inflammatory response of cerium oxide NPs in the acute and chronic phases. Male F344 rats were exposed once to 0.2 mg or 1 mg of NPs. Total cell counts in BALF increased at 1 mg after one week, and decreased after 1 and 3 months. Only neutrophils increased at the lowest dose at 3 days and 1 week after exposure and dropped after 1, 3, and 6 months. LDH activity in BALF increased after 3 days of exposure and decreased over time (1 week to 3 months). In the chronic phase, the total cell counts increased 3-days post-exposure, with no effects after 1 and 3 months. LDH increased after 3 days of administration and decreased in a time-dependent manner. The effects were more severe at the highest dose.
Temporal Evidence:
There is strong evidence of a temporal relationship between the two KES. In vitro and in vivo studies have demonstrated that the recruitment of pro-inflammatory cells increased prior to loss of ACM integrity.
Mice exposed to aerosolized multi-walled carbon nanotube (MWCNT) at 10 mg/m3 (5 h per day for 2, 4, 8 or 12 days) developed pulmonary inflammation 1-day post-exposure. There was an increase in the recruitment of polymorphonuclear cells, neutrophil chemoattractant, albumin concentration, and LDH activity in the whole lung fluid in a time-dependent manner (Porter et al., 2013).
Research has shown that crystalline silica induces pulmonary toxicity. Rats exposed to this stressor at 15 mg/m3, 6 h/day, 5 days/week for 3, 6, and 12 weeks, showed an accumulation of macrophages and neutrophils in BALF. Moreover, an increase in BALF LDH activity and albumin content was also observed (Umbright et al., 2017).
Gautam et al. (1998) studied the effect of a chemotactic stimulant, N-formylmethionine-leucyl-phenylalanine (fMLP), on polymorphonuclear cells resting on an endothelial cell monolayer in the upper compartment. Bovine aorta endothelial cells exposed to 10-7 M fMLP in the upper compartment induced adhesion of polymorphonuclear (PMN) cells followed by a decrease in transendothelial electrical resistance and an increase in protein permeability for 10-50 min in a time-dependent manner. The findings indicate that PMN are activated by fMLP and adhere to the endothelium which induces an increase in cytosolic free Ca2+. This lead to a decrease in electrical resistance, leading to a structural rearrangement of endothelial cells which impairing their barrier integrity.
Paraquat is a herbicide that induces pulmonary toxicity. Chronic exposure to Paraquat results in inflammation, damage to AECs, and fibrosis. In sheep exposed to Paraquat at 5 mg/Kg (intramuscular), there was an increase in the number of granulocytes after 1, 2, and 3 weeks in a dose-dependent manner. After 3 weeks of paraquat administration alveolar wall thickening was observed, and the concentration of lung malondialdehyde increased as an indicator of lipid peroxidation. These results indicate that the recruitment of pro-inflammatory cells precedes alveolar damage (Shinozaki et al., 1992).
Exposure to nickel NPs can induce oxidative stress and lung inflammation. In a dose-response study, mice were intratracheally instilled with 0, 10, 20, 50, and 100 µg per mouse of nickel NPs and sacrificed at day 3 post-exposure. There was an increase in the neutrophil count in BALF, LDH activity, and total protein in BALF in a dose-dependent manner; the highest response was observed at 50 µg per mouse (Mo et al., 2019). Mice were intratracheally instilled with 50 µg per mouse of nickel NPs and sacrificed at days 1, 3, 7, 14, 28, and 42 post-instillation. The recruitment of neutrophils increased at day 1 and 3 post-exposure. The levels of thiobarbituric acid reactive substances (TBARS) and deoxyguanosine (8-OHdG), which are biomarkers for oxidative stress, increased after 3 days of instillation. LDH activity and total protein in BALF increased at day 3 and 7 post-exposure. These responses decreased after 14 days post-exposure. However, at 42-day post-exposure, an increase in the level of hydroxyproline content was observed in lung tissues exposed to NPs (Mo et al., 2019).
Park et al. (2009) used BALF indicators as a tool for evaluating radiation-induced lung damage. Sprague-Dawley rats received 20 Gray (Gy) of radiation to the right lung. At 3, 7, 14, 28, and 56 days after radiation, rats were sacrificed. Total cells in the BALF increased at 14 and 28 days, with the highest levels at day 56. Meanwhile, total protein in BALF increased after 7 days of radiation and peaked at 28 days post-radiation. The levels of TGF-β increase after 56 days of radiation.
Sapoznikov et al. (2019) studied the role of neutrophils in the early disruption of the alveolar-capillary barrier in a ricin-induced acute respiratory distress syndrome mouse model. Female CD-1 mice were administered intranasally with crude ricin (50 ml; 7 µg/Kg diluted in phosphate buffered saline), and after 3, 6, 24, 48, and 72 h animals were sacrificed. The neutrophil count increased at 24, 48, and 72 h post-exposure. ACM integrity loss was evaluated as Evans blue dye extravasation and the protein expression of Vascular endothelial cadherin (VE-cadherin), claudin 18, claudin 5, connexin 43, and occludin. After 6 h post-exposure, alveolar permeability increased in a time-dependent manner. From 3 h post-exposure, the decrease of junction proteins was evident. Animals treated with anti-ricin antibody, anti-Ly6G (neutrophil depletion), and marismat (MMP inhibition) showed less severity in alveolar membrane integrity loss.
Wan et al. (2017) studied the genotoxic effects of cobalt NPs and their capacity for causing oxidative stress and inflammation. Gpt delta transgenic mice were exposed to 50 μg/mouse of cobalt NPs by intratracheal instillation, and animals were sacrificed at days 1, 3, 7, and 28 post-exposure, as well as 4 months post-exposure. The levels of C-X-C motif chemokine ligand (CXCL)1/Keratinocyte chemoattractant (KC) and neutrophils increased at 1, 3, and 7 days post-exposure, but they decreased at day 28. LDH activity and protein content in BALF also increased, but their levels dropped after 28 days post-exposure. Four months after instillation, 8-OHdG levels were measured and were found at high levels. Moreover, histological changes were observed 7 days (infiltration of a large amount of neutrophils and macrophages in the alveolar space and septa, focal alveolar epithelial cell hyperplasia, and thickening of the alveolar wall) and 4 months (interstitial fibrosis, bronchiolization of the alveoli and collagen deposition in the alveolar septa) after the exposure.

Uncertainties and inconsistencies:
Although there is enough evidence to suggest a role for persistent inflammation and oxidative stress in ACM integrity loss, a direct relationship is hard to establish as studies involving inhibition of early pro-inflammatory cellular influx alter other immune cell types, thereby altering the end outcome.

Quantitative understanding:
In the context of lung fibrosis, data supporting quantitative dose-response relationships between the individual KEs is scarce. A majority of the mechanistic studies investigating the role of inflammation in lung fibrosis report acute neutrophilic inflammation and how altering neutrophil influx acutely after exposure to a toxic substance alters the end fibrotic outcome. However, these studies do not characterise the impact on immediate downstream KEs including the loss of ACM integrity or chronic inflammation in the absence of acute neutrophilia. Few studies have shown such concordance. For example, in mice exposed to different doses of bleomycin, total number of cells in BALF increased in a dose-dependent manner with predominant neutrophil phenotype at 7 days post-exposure and macrophage dominance at 24 days post-exposure (Kim et al., 2010). Other studies have shown that upon onset of chronic inflammation, secondary stimuli such as persisting toxic substance can make the injured tissue highly sensitive to acute inflammatory stimuli and may in turn fuel the ongoing chronic inflammation and affect the disease process (Ma et al., 2016).

Time scale:
One publication examined the timescale of KE induction with relation to this KER, in the context of AOP 173. Mo et al., 2019 found that KE2 (Event 1497) (1 and 3 days post-exposure) precedes KE3 (Event 1498) (3 and 7 days post-exposure) in mice exposed to 50 μg per mouse of nickel NPs by intratracheal instillation.
Reference | In vitro/in vivo/population study | Design | KE1 (Event 1496) | KE2 (Event 1497) | KE3 (Event 1498) | KE6 (Event 1501)
Mo Y et al., 2019 | In vivo | Mice C57BL/6, 50 mg per mouse intratracheal instillation | C-X-C motif chemokine ligand 1/keratinocyte-derived chemokine (CXCL1/KC) 1- and 3-days post-exposure | Neutrophil content 1 and 3 days post-exposure | LDH activity, oxidative stress protein content 3- and 7-days post-exposure | Hydroxyproline content 42 days post-exposure

References:
-
Arras M, Huaux F, Vink A, Delos M, Coutelier JP, Many MC, Barbarin V, Renauld JC, Lison D. Interleukin-9 reduces lung fibrosis and type 2 immune polarization induced by silica particles in a murine model. Am J Respir Cell Mol Biol. 2001 Apr;24(4):368-75. doi: 10.1165/ajrcmb.24.4.4249.
-
Barosova H, Maione AG, Septiadi D, Sharma M, Haeni L, Balog S, O'Connell O, Jackson GR, Brown D, Clippinger AJ, Hayden P, Petri-Fink A, Stone V, Rothen-Rutishauser B. Use of EpiAlveolar Lung Model to Predict Fibrotic Potential of Multiwalled Carbon Nanotubes. ACS Nano. 2020 Apr 28;14(4):3941-3956. doi: 10.1021/acsnano.9b06860.
-
Bhalla DK, Hirata F, Rishi AK, Gairola CG. Cigarette smoke, inflammation, and lung injury: a mechanistic perspective. J Toxicol Environ Health B Crit Rev. 2009 Jan;12(1):45-64. doi: 10.1080/10937400802545094.
-
Blum JL, Rosenblum LK, Grunig G, Beasley MB, Xiong JQ, Zelikoff JT. Short-term inhalation of cadmium oxide nanoparticles alters pulmonary dynamics associated with lung injury, inflammation, and repair in a mouse model. Inhal Toxicol. 2014 Jan;26(1):48-58. doi: 10.3109/08958378.2013.851746.
-
Cassel SL, Eisenbarth SC, Iyer SS, Sadler JJ, Colegio OR, Tephly LA, Carter AB, Rothman PB, Flavell RA, Sutterwala FS. The Nalp3 inflammasome is essential for the development of silicosis. Proc Natl Acad Sci U S A. 2008 Jul 1;105(26):9035-40. doi: 10.1073/pnas.0803933105.
-
Castranova V. Signaling pathways controlling the production of inflammatory mediators in response to crystalline silica exposure: role of reactive oxygen/nitrogen species. Free Radic Biol Med. 2004 Oct 1;37(7):916-25. doi: 10.1016/j.freeradbiomed.2004.05.032.
-
Cho HY, Reddy SP, Yamamoto M, Kleeberger SR. The transcription factor NRF2 protects against pulmonary fibrosis. FASEB J. 2004 Aug;18(11):1258-60. doi: 10.1096/fj.03-1127fje.
-
Chou CC, Hsiao HY, Hong QS, Chen CH, Peng YW, Chen HW, Yang PC. Single-walled carbon nanotubes can induce pulmonary injury in mouse model. Nano Lett. 2008 Feb;8(2):437-45. doi: 10.1021/nl0723634.
-
Dong J, Ma Q. Suppression of basal and carbon nanotube-induced oxidative stress, inflammation and fibrosis in mouse lungs by Nrf2. Nanotoxicology. 2016 Aug;10(6):699-709. doi: 10.3109/17435390.2015.
-
Dostert C, Pétrilli V, Van Bruggen R, Steele C, Mossman BT, Tschopp J. Innate immune activation through Nalp3 inflammasome sensing of asbestos and silica. Science. 2008 May 2;320(5876):674-7. doi: 10.1126/science.1156995.
-
Fubini B, Hubbard A. Reactive oxygen species (ROS) and reactive nitrogen species (RNS) generation by silica in inflammation and fibrosis. Free Radic Biol Med. 2003 Jun 15;34(12):1507-16. doi: 10.1016/s0891-5849(03)00149-7.
-
Gautam N, Hedqvist P, Lindbom L. Kinetics of leukocyte-induced changes in endothelial barrier function. Br J Pharmacol. 1998 Nov;125(5):1109-14. doi: 10.1038/sj.bjp.0702186.
-
Grande NR, Peao MN, de Sa CM, Aguas AP. Lung Fibrosis Induced by Bleomycin: Structural Changes and Overview of Recent Advances. Scanning Microsc. 1998 12(3), 487–494.
-
Hubbard AK, Timblin CR, Rincon M, Mossman BT. Use of transgenic luciferase reporter mice to determine activation of transcription factors and gene expression by fibrogenic particles. Chest. 2001 Jul;120(1 Suppl):24S-25S. doi: 10.1378/chest.120.1_suppl.s24.
-
Hubbard AK, Timblin CR, Shukla A, Rincón M, Mossman BT. Activation of NF-kappaB-dependent gene expression by silica in lungs of luciferase reporter mice. Am J Physiol Lung Cell Mol Physiol. 2002 May;282(5):L968-75. doi: 10.1152/ajplung.00327.2001.
-
Inoue H, Shimada A, Kaewamatawong T, Naota M, Morita T, Ohta Y, Inoue K, Takano H. Ultrastructural changes of the air-blood barrier in mice after intratracheal instillation of lipopolysaccharide and ultrafine carbon black particles. Exp Toxicol Pathol. 2009 Jan;61(1):51-8. doi: 10.1016/j.etp.2007.10.001.
-
Janga H, Cassidy L, Wang F, Spengler D, Oestern-Fitschen S, Krause MF, Seekamp A, Tholey A, Fuchs S. Site-specific and endothelial-mediated dysfunction of the alveolar-capillary barrier in response to lipopolysaccharides. J Cell Mol Med. 2018 Feb;22(2):982-998. doi: 10.1111/jcmm.13421.
-
Kasper J, Hermanns MI, Bantz C, Maskos M, Stauber R, Pohl C, Unger RE, Kirkpatrick JC. Inflammatory and cytotoxic responses of an alveolar-capillary coculture model to silica nanoparticles: comparison with conventional monocultures. Part Fibre Toxicol. 2011 Jan 27;8(1):6. doi: 10.1186/1743-8977-8-6.
-
Kawasaki H. A mechanistic review of silica-induced inhalation toxicity. Inhal Toxicol. 2015;27(8):363-77. doi: 10.3109/08958378.2015.1066905.
-
Kim HR, Lee K, Park CW, Song JA, Shin DY, Park YJ, Chung KH. Polyhexamethylene guanidine phosphate aerosol particles induce pulmonary inflammatory and fibrotic responses. Arch Toxicol. 2016 Mar;90(3):617-32. doi: 10.1007/s00204-015-1486-9.
-
Kim SN, Lee J, Yang HS, Cho JW, Kwon S, Kim YB, Her JD, Cho KH, Song CW, Lee K. Dose-response Effects of Bleomycin on Inflammation and Pulmonary Fibrosis in Mice. Toxicol Res. 2010 Sep;26(3):217-22. doi: 10.5487/TR.2010.26.3.217.
-
Ma B, Whiteford JR, Nourshargh S, Woodfin A. Underlying chronic inflammation alters the profile and mechanisms of acute neutrophil recruitment. J Pathol. 2016 Nov;240(3):291-303. doi: 10.1002/path.4776.
-
MacNee W. Oxidative stress and lung inflammation in airways disease. Eur J Pharmacol. 2001 Oct 19;429(1-3):195-207. doi: 10.1016/s0014-2999(01)01320-6.
-
Marcus BC, Hynes KL, Gewertz BL. Loss of endothelial barrier function requires neutrophil adhesion. Surgery. 1997 Aug;122(2):420-6; discussion 426-7. doi: 10.1016/s0039-6060(97)90035-0.
-
Mo Y, Jiang M, Zhang Y, Wan R, Li J, Zhong CJ, Li H, Tang S, Zhang Q. Comparative mouse lung injury by nickel nanoparticles with differential surface modification. J Nanobiotechnology. 2019 Jan 7;17(1):2. doi: 10.1186/s12951-018-0436-0.
-
Morimoto Y, Izumi H, Yoshiura Y, Tomonaga T, Oyabu T, Myojo T, Kawai K, Yatera K, Shimada M, Kubo M, Yamamoto K, Kitajima S, Kuroda E, Kawaguchi K, Sasaki T. Pulmonary toxicity of well-dispersed cerium oxide nanoparticles following intratracheal instillation and inhalation. J Nanopart Res. 2015;17(11):442. doi: 10.1007/s11051-015-3249-1.
-
Nathan C. Points of control in inflammation. Nature. 2002 Dec 19-26;420(6917):846-52. doi: 10.1038/nature01320.
-
Nemmar A, Al-Salam S, Yuvaraju P, Beegam S, Yasin J, Ali BH. Chronic Exposure to Water-Pipe Smoke Induces Alveolar Enlargement, DNA Damage and Impairment of Lung Function. Cell Physiol Biochem. 2016;38(3):982-92. doi: 10.1159/000443050.
-
Palecanda A, Kobzik L. Receptors for unopsonized particles: the role of alveolar macrophage scavenger receptors. Curr Mol Med. 2001 Nov;1(5):589-95. doi: 10.2174/1566524013363384.
-
Park KJ, Oh YT, Kil WJ, Park W, Kang SH, Chun M. Bronchoalveolar lavage findings of radiation induced lung damage in rats. J Radiat Res. 2009 May;50(3):177-82. doi: 10.1269/jrr.08089.
-
Porter DW, Hubbs AF, Chen BT, McKinney W, Mercer RR, Wolfarth MG, Battelli L, Wu N, Sriram K, Leonard S, Andrew M, Willard P, Tsuruoka S, Endo M, Tsukada T, Munekane F, Frazer DG, Castranova V. Acute pulmonary dose-responses to inhaled multi-walled carbon nanotubes. Nanotoxicology. 2013 Nov;7(7):1179-94. doi: 10.3109/17435390.2012.719649.
-
Punithavathi D, Venkatesan N, Babu M. Curcumin inhibition of bleomycin-induced pulmonary fibrosis in rats. Br J Pharmacol. 2000 Sep;131(2):169-72. doi: 10.1038/sj.bjp.0703578.
-
Sapoznikov A, Gal Y, Falach R, Sagi I, Ehrlich S, Lerer E, Makovitzki A, Aloshin A, Kronman C, Sabo T. Early disruption of the alveolar-capillary barrier in a ricin-induced ARDS mouse model: neutrophil-dependent and -independent impairment of junction proteins. Am J Physiol Lung Cell Mol Physiol. 2019 Jan 1;316(1):L255-L268. doi: 10.1152/ajplung.00300.2018.
-
Serrano-Mollar A, Closa D, Prats N, Blesa S, Martinez-Losa M, Cortijo J, Estrela JM, Morcillo EJ, Bulbena O. In vivo antioxidant treatment protects against bleomycin-induced lung damage in rats. Br J Pharmacol. 2003 Mar;138(6):1037-48. doi: 10.1038/sj.bjp.0705138.
-
Shi X, Castranova V, Halliwell B, Vallyathan V. Reactive oxygen species and silica-induced carcinogenesis. J Toxicol Environ Health B Crit Rev. 1998 Jul-Sep;1(3):181-97. doi: 10.1080/10937409809524551.
-
Shinozaki S, Kobayashi T, Kubo K, Sekiguchi M. Pulmonary hemodynamics and lung function during chronic paraquat poisoning in sheep. Possible role of reactive oxygen species. Am Rev Respir Dis. 1992 Sep;146(3):775-80. doi: 10.1164/ajrccm/146.3.775.
-
Strieter RM, Mehrad B. New mechanisms of pulmonary fibrosis. Chest. 2009 Nov;136(5):1364-1370. doi: 10.1378/chest.09-0510.
-
Umbright C, Sellamuthu R, Roberts JR, Young SH, Richardson D, Schwegler-Berry D, McKinney W, Chen B, Gu JK, Kashon M, Joseph P. Pulmonary toxicity and global gene expression changes in response to sub-chronic inhalation exposure to crystalline silica in rats. J Toxicol Environ Health A. 2017;80(23-24):1349-1368. doi: 10.1080/15287394.2017.1384773.
-
Wan R, Mo Y, Zhang Z, Jiang M, Tang S, Zhang Q. Cobalt nanoparticles induce lung injury, DNA damage and mutations in mice. Part Fibre Toxicol. 2017 Sep 18;14(1):38. doi: 10.1186/s12989-017-0219-z.
-
Wang HD, Yamaya M, Okinaga S, Jia YX, Kamanaka M, Takahashi H, Guo LY, Ohrui T, Sasaki H. Bilirubin ameliorates bleomycin-induced pulmonary fibrosis in rats. Am J Respir Crit Care Med. 2002 Feb 1;165(3):406-11. doi: 10.1164/ajrccm.165.3.2003149.
-
Ward PA. Acute lung injury: how the lung inflammatory response works. Eur Respir J Suppl. 2003 Sep;44:22s-23s. doi: 10.1183/09031936.03.00000703a.
-
Zeidler-Erdely PC, Battelli LA, Stone S, Chen BT, Frazer DG, Young SH, Erdely A, Kashon ML, Andrews R, Antonini JM. Short-term inhalation of stainless steel welding fume causes sustained lung toxicity but no tumorigenesis in lung tumor susceptible A/J mice. Inhal Toxicol. 2011 Feb;23(2):112-20. doi: 10.3109/08958378.2010.548838.
-
Zemans RL, Colgan SP, Downey GP. Transepithelial migration of neutrophils: mechanisms and implications for acute lung injury. Am J Respir Cell Mol Biol. 2009 May;40(5):519-35. doi: 10.1165/rcmb.2008-0348TR.